Relations of Homo sapiens androst-5-ene-3,17-dione in Comparative Toxicogenomics Database, through Pathway Commons

androst-5-ene-3,17-dione is used to produce androst-4-ene-3,17-dione.
androst-5-ene-3,17-dione reacts with 17alpha-hydroxyprogesterone.